Superantigens
Mus musculus, Comparative Toxicogenomics Database, MeSH D018089

Superantigens results in increased expression of protein:
- Bcl2l1 (PMID 10532544)

Interactions in context:
- Tacrolimus inhibits the reaction [Superantigens results in increased expression of BCL2L1 protein] (PMID 10532544)

Effects on cell and tissue processes:
- Superantigens results in increased apoptotic DNA fragmentation, in T-Lymphocytes (PMID 10532544)
- Tacrolimus promotes the reaction [Superantigens results in increased apoptotic DNA fragmentation], in T-Lymphocytes (PMID 10532544)
- Superantigens results in increased apoptotic process, in T-Lymphocytes (PMID 10532544)
